CXCL12 in Kidney Diseases: A Friend or Foe?
The Role of CXCL12 in Kidney Diseases: A Friend or Foe?. Anni Song, et al. Kidney Dis (Basel). 2021 May;7(3):176-185. PMC8216017, F2

The CXCL12/CXCR4 axis-mediated signaling network in DKD. The CXCL12/CXCR4 axis plays a dual regulatory role in DKD. On the one hand, CXCL12/CXCR4 leads to TEC decrease, mesangial expansion reduction, and podocyte survival, which contribute to diabetic renoprotection. TEC death is decreased via BAD and Akt phosphorylation while fibronectin expression and ECM accumulation are inhibited through PI3K/Akt signal pathway, reducing mesangial expansion. On the other hand, the CXCL12/CXCR4 axis mediates podocyte reduction by reducing podocyte progenitor cell differentiation into podocytes via inhibiting Notch signal transduction, resulting in DKD progression. DKD, diabetic kidney disease; TEC, tubular epithelia cell; ECM, extracellular matrix.

Possible Homo sapiens genes, matched automatically to the figure's text: TEC, BAD, DPP4, CXCR4, CXCL12
